Organism: Listeria monocytogenes serotype 4b (strain CLIP80459)

Sub-pathway: chorismate from D-erythrose 4-phosphate and phosphoenolpyruvate
Step 2 of 7: 3-dehydroquinate synthase, gene aroB (Lm4b_01944), UniProt C1KWM7, EC 4.2.3.4
  7-phospho-2-dehydro-3-deoxy-D-arabino-heptonate = 3-dehydroquinate + phosphate [RHEA:21968]
  Cofactors: Co(2+), Zn(2+), NAD(+)
  Location: Cytoplasm
  Evidence for the pathway: by sequence model
Step 3 of 7: 3-dehydroquinate dehydratase, gene aroD (Lm4b_00514), UniProt C1L005, EC 4.2.1.10
  3-dehydroquinate = 3-dehydroshikimate + H2O [RHEA:21096]
  Function: Involved in the third step of the chorismate pathway, which leads to the biosynthesis of aromatic amino acids. Catalyzes the cis-dehydration of 3-dehydroquinate (DHQ) and introduces the first double bond of the aromatic ring to yield 3-dehydroshikimate.
  Evidence for the pathway: by sequence model
Step 6 of 7: 3-phosphoshikimate 1-carboxyvinyltransferase, gene aroA (Lm4b_01940), UniProt C1KWM3, EC 2.5.1.19
  3-phosphoshikimate + phosphoenolpyruvate => 5-O-(1-carboxyvinyl)-3-phosphoshikimate + phosphate [RHEA:21256]
  Location: Cytoplasm
  Evidence for the pathway: by sequence model
Step 7 of 7: Chorismate synthase, gene aroC (Lm4b_01945), UniProt C1KWM8, EC 4.2.3.5
  5-O-(1-carboxyvinyl)-3-phosphoshikimate = chorismate + phosphate [RHEA:21020]
  Cofactors: FMNH2
  Evidence for the pathway: by sequence model

Pathway: chorismate biosynthesis (metabolic intermediate biosynthesis) in Listeria monocytogenes serotype 4b (strain CLIP80459).
